UGT2B17 (Homo sapiens): relations recorded in KEGG
These relations were computed from reaction records, so a cited paper may support only one of the underlying steps.

UGT2B17 catalyses a step that follows the step catalysed by ENTPD3; EXTL3; GBGT1; GCNT3; GCNT4; PLOD3; PNPT1.
UGT2B17 catalyses a step that precedes the step catalysed by AK3; ENTPD3; ENTPD5; EXTL3; GBGT1; GCNT3; GCNT4; PLOD3; PNPT1.